Level of organisation: Tissue
Organ: oviduct shell gland
Component: process calcium ion transport (GO:0006816), object calcium ion (CHEBI:39124), action decreased
Component: process bicarbonate transport (GO:0015701), object hydrogencarbonate (CHEBI:17544), action decreased
Upstream events: N/A, Gap
Downstream events: Reduction, Eggshell thickness

Name: Reduction, Ca and HCO3 transport to shell gland
Key event 49, AOP-Wiki

Part of:
- Cyclooxygenase inhibition leading reproductive failure (AOP 28, as key event)